ZCCHC2 (Homo sapiens): relations recorded in Comparative Toxicogenomics Database
This database curates links between chemicals and genes. Its gene-to-gene pairs are inferred by rule, often only because both genes are linked to the same chemical, so the cited papers may not show a direct effect.

ZCCHC2 has its state changed by AQP7 [PMID 11972053, 32406909]; AQP9 [PMID 11972053, 19341753, 32406909]; AS3MT [PMID 28537708, 32406909]; CTSL [PMID 23968587, 32406909]; GSTO1 [PMID 16930657, 32406909]; PNP [PMID 12928150, 19248796, 32406909]; SLCO1B1 [PMID 16479312, 32406909].
ZCCHC2 is affected by 17beta-estradiol [PMID 20106945, 21632981, 22574217, 31614463]; 17beta-hydroxy-5alpha-androstan-3-one [PMID 29581250]; 2,3,7,8-tetrachlorodibenzodioxine [PMID 17337447, 20106945, 20159946, 21632981]; 2-palmitoylglycerol [PMID 37199045]; 3-methylcholanthrene [PMID 20348232]; Arsenic [PMID 19945496]; CGP 52608 [PMID 28238834]; Delta(9)-tetrahydrocannabinol [PMID 16597638]; FR900359 [PMID 37730182]; Lactic Acid [PMID 30851411]; Selenium [PMID 19244175]; Vincristine [PMID 23649840]; Vitamin E [PMID 19244175]; acrylamide [PMID 32763439]; aflatoxin B1 [PMID 21641981, 27153756]; all-trans-retinoic acid [PMID 33167477]; aristolochic acid A [PMID 33212167]; arsenite(3-) [PMID 32406909]; benzene [PMID 20359517]; benzo[a]pyrene [PMID 22316170]; benzo[a]pyrene diol epoxide I [PMID 19150397, 20018196]; bortezomib [PMID 20977926]; butanal [PMID 26079696]; cadmium atom [PMID 35301059]; caffeine [PMID 35688186].
ZCCHC2 is affected by carbamazepine [PMID 25979313]; cisplatin [PMID 27392435]; copper(II) sulfate [PMID 19549813]; cyclosporin A [PMID 21632981, 25562108]; dichloromethane [PMID 20359517]; dimethylarsinous acid [PMID 19945496]; doxorubicin [PMID 29803840]; ethyl methanesulfonate [PMID 23649840]; ethylbenzene [PMID 20359517]; formaldehyde [PMID 20655997, 23649840]; hydrogen peroxide [PMID 18951874]; methyl methanesulfonate [PMID 23649840]; methylarsonous acid [PMID 19945496]; o-xylene [PMID 20359517]; paracetamol [PMID 21420995, 33387578]; quercetin [PMID 21632981]; succimer [PMID 26378955]; toluene [PMID 20359517]; trichloroethene [PMID 20359517]; tris(2-butoxyethyl) phosphate [PMID 29024780]; urethane [PMID 28818685]; valproic acid [PMID 25979313].
ZCCHC2 is in a complex with AHR; G3BP1; RORA.